Pathway figure: Exosomal Transfer of LCP1 Promotes Osteosarcoma Cell Tumorigenesis and Metastasis by Activating the JAK2/STAT3 Signaling Pathway
Paper: Exosomal Transfer of LCP1 Promotes Osteosarcoma Cell Tumorigenesis and Metastasis by Activating the JAK2/STAT3 Signaling Pathway. Xuhui Ge, et al. Mol Ther Nucleic Acids. 2020 Sep 4;21:900-915. PMC7452114, GA1
Automatic matches of the figure's words to Homo sapiens gene names (unchecked): JAK1, JAK2, JAK3, TYK2, STAT1, STAT5A, STAT6, STAT2, STAT3, STAT4, STAT5B, LCP1, RNF41

Caption: Figure.
